EC 5.4.99.61: precorrin-8X methylmutase (BRENDA)
Reaction: precorrin-8X = Hydrogenobyrinate
Class: Isomerases > Intramolecular transferases > Transferring other groups
Synonyms: Precorrin isomerase, Hydrogenobyrinic acid-binding protein, Gene cbiC precorrin-8x isomerase, Gene cobH precorrin-8x isomerase, Mutase, precorrin 8x, Isomerase, precorrin (Methanobacterium thermoautothrophicum strain DELTAH gene MTH227), GenBank AE000809-derived protein GI 2621284, Isomerase, precorrin (Methanococcus jannaschii gene MJ0930), GenBank U67537-derived protein GI 1499765, CoBH
BRENDA pathways: vitamin B12 metabolism
KEGG pathways: Porphyrin metabolism
MetaCyc pathways: cob(II)yrinate a,c-diamide biosynthesis II (late cobalt incorporation)

Roessner, C.A.; Spencer, J.B.; Ozaki, S.; Min, C.; Atshaves, B.P.; Nayar, P.; Anousis, N.; Stolowich, N.J.; Holderman, M.T.; Scott, A.I. Overexpression in Escherichia coli of 12 vitamin B12 biosynthetic enzymes (1995), Protein Expr. Purif., 6, 155-163.
Organisms: Pseudomonas denitrificans (nom. rej.)
Natural substrates and products: Precorrin-8X -> ? (the enzyme is involved in the cobalamin biosynthetic pathway)
Substrates and products: Precorrin-8X -> Hydrogenobyrinate
Subunits: dimer (2 * 22013, calculation from nucleotide sequence)
Molecular weight: 22013 Da (2 * 22013, calculation from nucleotide sequence)
Cloning: overexpression in Escherichia coli

Thibaut, D.; Couder, M.; Famechon, A.; Debussche, L.; Cameron, B.; Crouzet, J.; Blanche, F. The final step in the biosynthesis of hydrogenobyrinic acid is catalyzed by the cobH gene product with precorrin-8x as the substrate (1992), J. Bacteriol., 174, 1043-1049.
Organisms: Pseudomonas denitrificans (nom. rej.), Pseudomonas denitrificans (nom. rej.) SC510 Rifr(pXL1149)
Natural substrates and products: Precorrin-8X -> ? [Pseudomonas denitrificans (nom. rej.), Pseudomonas denitrificans (nom. rej.) SC510 Rifr(pXL1149)]
Substrates and products: Precorrin-8X -> Hydrogenobyrinate [Pseudomonas denitrificans (nom. rej.), Pseudomonas denitrificans (nom. rej.) SC510 Rifr(pXL1149)]
Inhibitors (-): Hydrogenobyrinic acid (competitive) [Pseudomonas denitrificans (nom. rej.)]
KM: 0.91 mM for precorrin-8X [Pseudomonas denitrificans (nom. rej.)]
kcat: 0.00142 s-1 for precorrin-8X [Pseudomonas denitrificans (nom. rej.)]

Crouzet, J.; Cameron, B.; Cauchois, L.; Rigault, S.; Rouyez, M.C.; Blanche, F.; Thibaut, D.; Debussche, L. Genetic and sequence analysis of an 8.7-kilobase Pseudomonas denitrificans fragment carrying eight genes involved in transformation of precorrin-2 to cobyrinic acid (1990), J. Bacteriol., 172, 5980-5990.
Organisms: Pseudomonas denitrificans (nom. rej.)
Substrates and products: Precorrin-8X -> Hydrogenobyrinate
Subunits: x * 22000, calculation from nucleotide sequence
Molecular weight: 22000 Da (x * 22000, calculation from nucleotide sequence)

Raux, E.; Lanois, A.; Levillayer, F.; Warren, M.J.; Brody, E.; Rambach, A.; Thermes, C. Salmonella typhimurium cobalamin (vitamin B12) biosynthetic genes: functional studies in S. typhimurium and Escherichia coli (1996), J. Bacteriol., 178, 753-767.
Organisms: Salmonella enterica subsp. enterica serovar Typhimurium
Natural substrates and products: Precorrin-8X -> ? (the enzyme is involved in the cobalamin biosynthetic pathway)
Substrates and products: Precorrin-8X -> Hydrogenobyrinate
Cloning: overexpression in Escherichia coli

Shipman, L.W.; Li, D.; Roessner, C.A.; Scott, A.I.; Sacchettini, J.C. Crystal structure of precorrin-8x methyl mutase (2001), Structure, 9, 587-596.
Organisms: Pseudomonas denitrificans (nom. rej.)
Protein: cobH (P21638)
Natural substrates and products: Precorrin-8X -> Hydrogenobyrinate (involved in the aerobic pathway to vitamin B12)
Substrates and products: Precorrin-8X -> Hydrogenobyrinate
Inhibitors (-): Hydrogenobyrinate
Ki: 0.00017 mM for Hydrogenobyrinate (product inhibition)
KM: 0.00091 mM for Hydrogenobyrinate
Molecular weight: 22060 Da (gel filtration, native-PAGE)
Crystal structure: apo form and complexed with hydrogenobirinate, hanging drop vapor diffusion with equal volumes of concentrated protein, i.e. 10 mg/ml, and a precipitant solution containing 25%-32.5% polyethylene glycol 4000, 200 mM MgCl2, 100 mM Tris-HCl, pH 8.5, crystals diffract to 2.1 A and 2.6 A resolution
Cloning: expression in Escherichia coli
Purification: recombinant CoBH
Names used: CoBH

Cuff, M.E.; Miller, D.J.; Korolev, S.; Xu, X.; Anderson, W.F.; Edwards, A.; Joachimiak, A.; Savchenko, A. Crystal structure of a predicted precorrin-8x methylmutase from Thermoplasma acidophilum (2005), Proteins, 58, 751-754.
Organisms: Thermoplasma acidophilum
Crystal structure: 2.1 A crystal structure